Inverse Correlation Between Alzheimer’s Disease and Cancer: Short Overview
Inverse Correlation Between Alzheimer’s Disease and Cancer: Short Overview. Agnieszka Zabłocka, et al. Mol Neurobiol. 2021;58(12):6335-6349. PMC8639554, F1

The common risk factors, signaling pathways, and predisposition at the cellular level, for both cancer and Alzheimer’s disease. Cancer is characterized by a decrease of apoptosis (connected to upregulated aerobic glycolysis, increased antioxidant activity, and increased proliferation). Elevation of apoptotic signals (linked with toxic protein forms, oxidative stress, inflammation or elevated oxidative phosphorylation) potentiates neurodegenerative processes and the risk of AD development. Changes which lead to suppression of Pin1 and Wnt signaling, with simultaneous p53 upregulation, increase susceptibility to neuronal death. On the other hand, upregulation of Pin1 and Wnt pathway increases the risk of tumor development
